MNXR111125: R07499

Reaction: H(+) + 4,4-dimethyl-5alpha-cholesta-8,24-dien-3beta-ol + NADPH = 4,4-dimethyl-5alpha-cholest-8-en-3beta-ol + NADP(+)
Mass and charge balanced.
EC numbers: 1.3.1.72 (Delta(24)-sterol reductase)

The same reaction in each source database:
- KEGG R07499: 14-Demethyllanosterol + NADPH + H+ <=> 4,4-Dimethyl-5alpha-cholesta-8-en-3beta-ol + NADP+
- MetaCyc RXN-20119: 4,4-dimethyl-5alpha-cholesta-8-en-3beta-ol + NADP+ <= 14-demethyllanosterol + NADPH + H+
- Rhea 46856: 4,4-dimethyl-5alpha-cholesta-8,24-dien-3beta-ol + NADPH + H(+) = 4,4-dimethyl-5alpha-cholest-8-en-3beta-ol + NADP(+)
- ModelSEED rxn11681 (R07499): NADPH + H+ + 14-Demethyllanosterol = NADP + 4,4-Dimethyl-5alpha-cholesta-8-en-3beta-ol
